efavirenz
Homo sapiens, Comparative Toxicogenomics Database, MeSH C098320

Efavirenz results in increased expression of mRNA:
- FIS1, LONP1, MFN2, OPA1 (PMID 28940366)
- TG, TPO, TSHR (PMID 16030158)
- BCL2L11 (PMID 21958719)
- CYP3A4 (PMID 16837568)

Efavirenz results in decreased expression of mRNA:
- ADIPOQ, CEBPA, LEP, LPL, PPARG, SREBF1 (PMID 21619898)

Efavirenz results in decreased activity of protein:
- CYP2C19, CYP2C9 (PMID 11225565)
- ABCB11 (PMID 24014644)
- CYP2B6 (PMID 26599973)
- CYP3A4 (PMID 15980690)

Efavirenz results in increased expression of protein:
- DDIT3, RMDN3 (PMID 28940366)
- TG, TPO (PMID 16030158)
- BCL2L11 (PMID 21958719)

Efavirenz results in increased secretion of protein:
- CCL2, CXCL8, HGF, IL6, SERPINE1 (PMID 21619898)

Efavirenz metabolite results in increased phosphorylation of protein:
- JUN, MAP3K5, MAPK8 (PMID 21958719)

Efavirenz results in increased phosphorylation of protein:
- JUN, MAP3K5, MAPK8 (PMID 21958719)

Efavirenz results in decreased secretion of protein:
- ADIPOQ (PMID 21619898)

Efavirenz binds to protein:
- ALB (PMID 15814459)

Efavirenz metabolite results in increased expression of mRNA:
- BCL2L11 (PMID 21958719)

Efavirenz metabolite results in increased expression of protein:
- BCL2L11 (PMID 21958719)

Efavirenz affects the localization of protein:
- CANX (PMID 28940366)

Efavirenz results in increased activity of protein:
- CYP3A4 (PMID 15980690)

Efavirenz affects the localization of protein modified form:
- DNM1L (PMID 28940366)

Efavirenz results in increased expression of protein modified form:
- EIF2AK3 (PMID 28940366)

Interactions in context:
- efavirenz inhibits the reaction [ABCB11 protein results in increased transport of Taurocholic Acid] (PMID 24014644)
- BCL2L11 protein results in increased susceptibility to efavirenz metabolite (PMID 21958719)
- efavirenz metabolite results in increased cleavage of and results in increased activity of CASP3 protein (PMID 21958719)
- efavirenz results in increased cleavage of and results in increased activity of CASP3 protein (PMID 21958719)
- CYP2B6 gene polymorphism affects the metabolism of efavirenz (PMID 17559344)
- CYP2B6 protein affects the metabolism of efavirenz (PMID 15622315)
- CYP2B6 protein results in increased metabolism of efavirenz (PMID 15769884, 17559344)
- [efavirenz results in decreased activity of CYP2B6 protein] which results in decreased metabolism of Bupropion (PMID 26599973)
- [efavirenz results in increased activity of NR1I3 protein alternative form] which results in increased expression of CYP2B6 mRNA (PMID 17041008)
- [efavirenz results in increased activity of NR1I3 protein] which results in increased expression of CYP2B6 mRNA (PMID 17041008)
- efavirenz promotes the reaction [VDAC1 protein binds to HSPA9 protein] (PMID 28940366)
- efavirenz results in increased expression of and affects the localization of LONP1 protein (PMID 28940366)
- LONP1 protein results in increased susceptibility to efavirenz (PMID 28940366)
- Mn(III) 5,10,15,20-tetrakis(N-methylpyridinium-2-yl)porphyrin inhibits the reaction [efavirenz results in increased expression of LONP1 mRNA] (PMID 28940366)
- Acetylcysteine inhibits the reaction [efavirenz metabolite results in increased phosphorylation of MAPK8 protein] (PMID 21958719)
- Acetylcysteine inhibits the reaction [efavirenz results in increased phosphorylation of MAPK8 protein] (PMID 21958719)
- [efavirenz co-treated with TSHB protein] results in increased expression of SLC5A5 mRNA (PMID 16030158)
- [efavirenz co-treated with TSHB protein] results in increased expression of SLC5A5 protein (PMID 16030158)
- efavirenz promotes the reaction [TSHB protein affects the abundance of Iodine] (PMID 16030158)
- sodium perchlorate inhibits the reaction [efavirenz promotes the reaction [TSHB protein affects the abundance of Iodine]] (PMID 16030158)

Effects on cell and tissue processes:
- efavirenz results in decreased adipose tissue development, in Adipocytes, Cells, Cultured (PMID 21619898)
- efavirenz results in decreased cell cycle, in Thyroid Gland, Cell Line, Tumor (PMID 16030158)
- efavirenz results in increased cell differentiation, in Thyroid Gland, Cell Line, Tumor (PMID 16030158)
- efavirenz results in decreased cell population proliferation, in Thyroid Gland, Cell Line, Tumor (PMID 16030158)
- efavirenz results in decreased maintenance of protein location in mitochondrion, in Hepatocytes, Cell Line, Tumor (PMID 28940366)
- [efavirenz results in decreased maintenance of protein location in mitochondrion] which affects the localization of LONP1 protein, in Hepatocytes, Cell Line, Tumor (PMID 28940366)
- efavirenz results in increased mitochondrion-endoplasmic reticulum membrane tethering, in Hepatocytes, Cell Line, Tumor (PMID 28940366)
- [LONP1 protein results in increased susceptibility to efavirenz] which results in increased negative regulation of superoxide anion generation, in Hepatocytes, Cell Line, Tumor (PMID 28940366)
- efavirenz results in increased positive regulation of NF-kappaB transcription factor activity, in Hepatocytes, Cell Line, Tumor (PMID 28940366)
- efavirenz results in increased positive regulation of protein targeting to mitochondrion, in Hepatocytes, Cell Line, Tumor (PMID 28940366)
- [efavirenz results in increased positive regulation of protein targeting to mitochondrion] which affects the localization of DNM1L protein modified form, in Hepatocytes, Cell Line, Tumor (PMID 28940366)
- [Rifampin results in increased xenobiotic catabolic process] which results in increased hydroxylation of efavirenz, in Hepatocytes, Cell Line, Tumor (PMID 27917125)
- [Rifampin results in increased xenobiotic catabolic process] which results in increased hydroxylation of efavirenz, in Hepatocytes, Cells, Cultured (PMID 27917125)
